A KEGG ortholog group

Name of this ortholog: metalloprotease ARX1
KEGG ortholog K14813
Symbol: ARX1
EC: 3.-.-.-

## Genes in model organisms
  Saccharomyces cerevisiae (budding yeast): ARX1
  Schizosaccharomyces pombe (fission yeast): arx1
